Reaction: 1,2-Diacyl-sn-glycerol(16:0/20:5(5Z,8Z,11Z,14Z,17Z)) (MNXM1091517) + Phosphatidylcholine(18:0/18:3(6Z,9Z,12Z)) (MNXM1093754) = 1-18:0-2-lysophosphatidylcholine (MNXM1091651) + Triacylglycerol (16:0/20:5(5Z,8Z,11Z,14Z,17Z)/18:3(6Z,9Z,12Z)) (MNXM1094182)
Not balanced or not checked.
Compounds:
- 1,2-Diacyl-sn-glycerol(16:0/20:5(5Z,8Z,11Z,14Z,17Z)) (MNXM1091517; biggM:12dgr160205n3)
- Phosphatidylcholine(18:0/18:3(6Z,9Z,12Z)) (MNXM1093754; biggM:pc180183n6)
- 1-18:0-2-lysophosphatidylcholine (MNXM1091651; biggM:1agpc180)
- Triacylglycerol (16:0/20:5(5Z,8Z,11Z,14Z,17Z)/18:3(6Z,9Z,12Z)) (MNXM1094182; biggM:tag160205n3183n6)

The same reaction in each source database:
- BiGG: 1-18:0-2-lysophosphatidylcholine + Triacylglycerol (16:0/20:5(5Z,8Z,11Z,14Z,17Z)/18:3(6Z,9Z,12Z)) = 1,2-Diacyl-sn-glycerol(16:0/20:5(5Z,8Z,11Z,14Z,17Z)) + Phosphatidylcholine(18:0/18:3(6Z,9Z,12Z))

Names: Phospholipid: diacylglycerol acyltransferase (16:0/20:5(5Z,8Z,11Z,14Z,17Z)/18:3(6Z,9Z,12Z))

Source identifiers: BiGG PLDAGAT_PALM_EPA_GLNA_PC_4_c
MetaNetX MNXR161935
